Regulation of autophagy and mitophagy enabled by clec16a Drer
Organism: Danio rerio
Type: Gene Ontology causal activity model

Activities:
1. activity of clec16a [PMID 36538041]
   is causally upstream of or within regulation of autophagy [PMID 36538041]
2. activity of clec16a [PMID 36538041]
   is causally upstream of or within regulation of mitophagy [PMID 36538041]

Gene products: clec16a